Drug: Diethyl phthalate (NF)
KEGG drug D03804

## Properties
  Formula: C12H14O4
  Exact mass: 222.0892
  Mol weight: 222.2372

## Efficacy
  Pharmaceutic aid (plasticizer)

## Classification
  Risk category of Japanese OTC drugs > Third-class OTC drugs > Inorganic and organic chemicals > Diethyl phthalate

## Comment
  Same as: C14175

## Cross-references
  CAS: 84-66-2
  PubChem: 17397892
  ChEBI: 34698
  LigandBox: D03804
  NIKKAJI: J3.880F
